Calcium-binding protein 4 (gene CABP4, UniProt Q8HZJ4, BMDBP02705)

Organism: Bos taurus
Type: enzyme
General function: Involved in calcium ion binding
Specific function: May play a role in normal synaptic function, probably through regulation of Ca(2+) influx and neurotransmitter release in photoreceptor synaptic terminals and in auditory transmission. Modulator of CACNA1F, shifting the activation range to more hyperpolarized voltages (By similarity).

Associated metabolites:
Calcium